fluoranthene
Lumbricus rubellus, Comparative Toxicogenomics Database, MeSH C007738

Fluoranthene results in decreased expression of mRNA:
- COX2, CYTB, MGST1, MGST3, ND1, ND2, ND4, PSMC1, PSMD10, RAB1A (PMID 18522720)

Fluoranthene results in increased expression of mRNA:
- ABT1, APEX1, BTBD3, CHURC1, GPR89B, GSTP1, MED18, PSMB3, TRMU (PMID 18522720)
